Relations of Homo sapiens HDAC1 in PhosphoSitePlus, through Pathway Commons

HDAC1 has its phosphorylation controlled by CSNK2A1 [PMID 11602581, 17081983, 17287340, 18318008, 18452278, 18669648 and 39 more]; EGFR [PMID 25814448, 33976119].